acetate utilization and formation

Organism: Mycoplasma genitalium G37
Source: MgenCyc 16.0

Identifier: ACETATEUTIL_PWY
Pathway class: Pathway
